# 8-O-Methyltetrangulol <=> 19-Hydroxy-8-O-methyltetrangulol
KEGG reaction R06652

Equation:
8-O-Methyltetrangulol <=> 19-Hydroxy-8-O-methyltetrangulol

Compounds:
* 8-O-Methyltetrangulol (C12398, C20H14O4)
* 19-Hydroxy-8-O-methyltetrangulol (C12400, C20H14O5)

Substrate-product pairs:
* 8-O-Methyltetrangulol / 19-Hydroxy-8-O-methyltetrangulol (RC00269)

Pathways:
* Biosynthesis of type II polyketide products (map01057)
